dodecanoate + reduced [NADPH--hemoprotein reductase] + O2 = 11-hydroxydodecanoate + oxidized [NADPH--hemoprotein reductase] + H2O + H(+)
Rhea reaction RHEA:39751

Left side:
- dodecanoate: CHEBI:18262; formula C12H23O2, charge -1; SMILES CCCCCCCCCCCC(=O)[O-]
- reduced [NADPH--hemoprotein reductase]: GENERIC:11964; reactive part FMNH2 (CHEBI:57618)
- O2 [dioxygen]: CHEBI:15379; formula O2, charge 0; SMILES O=O
Right side:
- 11-hydroxydodecanoate [11-hydroxylaurate]: CHEBI:76628; formula C12H23O3, charge -1; SMILES CC(O)CCCCCCCCCC(=O)[O-]
- oxidized [NADPH--hemoprotein reductase]: GENERIC:11965; reactive part FMN (CHEBI:58210)
- H2O [water]: CHEBI:15377; formula H2O, charge 0; SMILES O
- H(+) [hydron]: CHEBI:15378; formula H, charge 1; SMILES [H+]
Reaction SMILES (left to right): CCCCCCCCCCCC(=O)[O-].CC1=C(C)C=C2C(=C1)NC1=C(NC(=O)NC1=O)N2C[C@H](O)[C@H](O)[C@H](O)COP(=O)([O-])[O-].O=O>>CC(O)CCCCCCCCCC(=O)[O-].CC1=C(C)C=C2C(=C1)/N=C1/C(=O)[N-]C(=O)N=C1N2C[C@H](O)[C@H](O)[C@H](O)COP(=O)([O-])[O-].[H]O[H].[H+]
Status: approved, chemically balanced.
Gene Ontology function: GO:0120502 fatty acid omega-1 hydroxylase activity
Cross-references: MetaCyc RXN-11340
Specific form of: an (omega-1)-ethyl fatty acid + reduced [NADPH--hemoprotein reductase] + O2 = an (omega-1)-hydroxy fatty acid + oxidized [NADPH--hemoprotein reductase] + H2O + H(+) (RHEA:44548)
General form of 1 reaction(s):
- dodecanoate + reduced [NADPH--hemoprotein reductase] + O2 = (11R)-hydroxydodecanoate + oxidized [NADPH--hemoprotein reductase] + H2O + H(+) (RHEA:41724)

Enzymes curated in Swiss-Prot (21 proteins, 10 organisms):
- Homo sapiens (Human): CYP2E1, Cytochrome P450 2E1 (P05181; physiological direction left-to-right; experimental; PMID:10553002); CYP4B1, Cytochrome P450 4B1 (P13584; physiological direction left-to-right; by similarity); CYP4Z1, Cytochrome P450 4Z1 (Q86W10; physiological direction left-to-right; experimental; PMID:29018033)
- Mus musculus (Mouse): Cyp4a12b, Cytochrome P450 4A12B (A2A974; physiological direction left-to-right; experimental; PMID:17112342); Cyp4a14, Cytochrome P450 4A14 (O35728; physiological direction left-to-right; experimental; PMID:17112342); Cyp4a10, Cytochrome P450 4A10 (O88833; physiological direction left-to-right; experimental; PMID:17112342); Cyp2e1, Cytochrome P450 2E1 (Q05421; physiological direction left-to-right; by similarity); Cyp4b1, Cytochrome P450 4B1 (Q64462; physiological direction left-to-right; experimental; PMID:7639529); Cyp4a12a, Cytochrome P450 4A12A (Q91WL5; physiological direction left-to-right; experimental; PMID:17112342)
- Rattus norvegicus (Rat): Cyp2e1, Cytochrome P450 2E1 (P05182; physiological direction left-to-right; by similarity); Cyp4a10, Cytochrome P450 4A10 (P08516; physiological direction left-to-right; by similarity); Cyp4b1, Cytochrome P450 4B1 (P15129; physiological direction left-to-right; experimental; PMID:2229008)
- Sus scrofa (Pig): CYP2D25, Vitamin D(3) 25-hydroxylase (O46658; experimental; PMID:1445236, PMID:2169238); CYP2E1, Cytochrome P450 2E1 (P79383; physiological direction left-to-right; by similarity)
- Bos taurus (Bovine): CYP2E1, Cytochrome P450 2E1 (O18963; physiological direction left-to-right; by similarity)
- Canis lupus familiaris (Dog) (Canis familiaris): CYP2E1, Cytochrome P450 2E1 (Q9MZY0; physiological direction left-to-right; by similarity)
- Macaca fascicularis (Crab-eating macaque) (Cynomolgus monkey): CYP2E1, Cytochrome P450 2E1 (P33266; physiological direction left-to-right; by similarity)
- Macaca mulatta (Rhesus macaque): CYP2E1, Cytochrome P450 2E1 (Q6GUQ4; physiological direction left-to-right; by similarity)
- Mesocricetus auratus (Golden hamster): CYP2E1, Cytochrome P450 2E1 (P51581; physiological direction left-to-right; by similarity)
- Oryctolagus cuniculus (Rabbit): CYP2E1, Cytochrome P450 2E1 (P08682; physiological direction left-to-right; by similarity); CYP4B1, Cytochrome P450 4B1 (P15128; physiological direction left-to-right; by similarity)

Literature: PMID:17112342, PMID:29018033, PMID:10553002, PMID:2169238
